Zeneca ZD 6169
Cavia porcellus, Comparative Toxicogenomics Database, MeSH C095007

Interactions in context:
- Zeneca ZD 6169 inhibits the reaction [CACNA1C protein affects the transport of Barium] (PMID 11724757)
